SynGO synapse annotation of Rtn4
GO-CAM causal activity model. Organism: Rattus norvegicus.
Rationale: Representative electron microscopic images showing Nogo-A (N), immunoreactive gold particles in the postsynaptic compartment in the motor cortex.. Experimental description: "Adult male Sprague Dawley rats (5- 6 weeks, 190-220 g; Janvier) were used for LTP, LTD, in vivo motor learning, and electron microscopy experiments.". p. 8686

Annotated activities:
1. activity of Rtn4 [electron microscopy, immunodetection assay: PMID 24966370]
   occurs in: postsynaptic density membrane (part of glutamatergic synapse (part of cerebral cortex)) [PMID 24966370]

Gene products: Rtn4